Synthetic biology toolkit for engineering Cupriviadus necator H16 as a platform for CO2 valorization
Synthetic biology toolkit for engineering Cupriviadus necator H16 as a platform for CO2 valorization. Haojie Pan, et al. Biotechnol Biofuels. 2021;14:212. PMC8570001, F5

Schematic of the biosynthetic pathways for producing terpenoids in C. necator H16. Mevalonate (MVA, shown in blue) pathway and 2-C-methyl-D-erythritol-4-phosphate (MEP, shown in orange) pathway are two major pathways for terpenoid biosynthesis. Native genes are shown in blue, while heterologous genes are shown in red. HMG-CoA: 3-hydroxy-3-methyl glutaryl coenzyme A; MVA: mevalonic acid; PMVA: mevalonate-5-phosphate; DPMVA: mevalonate-5-pyrophosphate; DXP: 1-deoxy-D-xylulose-5-phosphate; MEP: 2-C-methyl-d-erythritol-4-phosphate; CDP-ME: 4-(cytidine 5′-diphospho)-2-C-methyl-d-erythrito; CDP-MEP: 4-(cytidine 5′-diphospho)-2-C-Methyl-d-erythritol-4-phosphate; MECPP: 2-C-methyl-d-erythritol-2,4-cyclodiphosphate; HMBPP: 1-hydroxy-2-meyhyl-2-butenyl-4-diphosphate; IPP: isopentenyl-5-pyrophosphate; DMAPP: dimethylallyl-pyrophosphate; GPP: geranyl-pyrophosphate; FPP: farnesyl-pyrophosphate
